EC 3.1.21.1: deoxyribonuclease I (BRENDA) (part 4 of 7)

Protein in Rattus sp.: studied in [Takeshita 1997, Takeshita 1995, Peitsch 1993, Hibino 1985, Kreuder 1984, Nagae 1982, Rohr 1978]
Natural substrates and products in Rattus sp.: double-stranded DNA + H2O -> 5'-phosphooligonucleotides + ? [Takeshita 1997, Hibino 1985]; double-stranded DNA + H2O -> 5'-phosphooligonucleotides + ? (functionally active during digestion, participation in the repair of damaged DNA) [Takeshita 1995]; double-stranded DNA + H2O -> 5'-phosphooligonucleotides + ? (involved in DNA degradation during apoptosis) [Peitsch 1993]; double-stranded DNA + H2O -> 5'-phosphooligonucleotides + ? (preference for double-stranded DNA) [Kreuder 1984]; double-stranded DNA + H2O -> 5'-phosphooligonucleotides + ? (introduces preferentially breaks on the 5' side of dT) [Nagae 1982]
Substrates and products in Rattus sp.: DNA + H2O -> 5'-phosphooligonucleotides + ? [Takeshita 1995, Hibino 1985, Kreuder 1984]; circular plasmid DNA + H2O -> 5'-phosphooligonucleotides + ? [Peitsch 1993]; supercoiled plasmid DNA + H2O -> linear DNA + ? (product: superhelical form converted to circular-relaxed and linear forms) [Hibino 1985, Nagae 1982]; DNA + H2O -> 5'-phosphotrinucleotides + ? (no preference for any nucleotide; product: as the main products) [Kreuder 1984]; DNA + H2O -> 5'-phosphooligonucleotides + ? (degrades native DNA 1.5times faster than denatured DNA; product: half the 5'-termini are deoxythymidinemonophosphate, 90% of the products are larger than pentanucleotides) [Nagae 1982]; heat-denatured DNA + H2O -> 5'-phosphooligonucleotides + ? (product: 90% of the products are larger than pentanucleotides) [Nagae 1982]; relaxed circular plasmid DNA + H2O -> 5'-phosphooligonucleotides + ? (acts more rapidly on circular duplex DNA than on supercoiled DNA) [Nagae 1982]
Metals and ions in Rattus sp.: Ca2+ (22% stimulation at 10 mM) [Takeshita 1995]; Co2+ (22% stimulation at 10 mM) [Takeshita 1995]; Mg2+ (22% stimualtion at 10 mM) [Takeshita 1995]; Mn2+ (22% stimulation at 10 mM) [Takeshita 1995]; Ca2+ [Peitsch 1993, Nagae 1982]; Mg2+ [Peitsch 1993]; Ca2+ (stimulation at 1 mM) [Hibino 1985]; Ca2+ (activation at 0.1 mM) [Kreuder 1984]; Ca2+ (activation synergistic with Mg2+) [Kreuder 1984]; Mg2+ (5% activation) [Kreuder 1984]; Mg2+ (activation synergistic with Ca2+) [Kreuder 1984, Nagae 1982]; Mn2+ [Nagae 1982]
Activators (+) in Rattus sp.: bovine serum albumin (0.01 mg/reaction volume stimulates about 50% at both pH 6.2 and 7.7) [Nagae 1982]; N-ethylmaleimide (stimulation about 10-20% at both pH 6.2 and 7.7) [Nagae 1982]; Bile (bile from rat , reconstitution of activity of inhibited DNase I-actin complex) [Rohr 1978]
Inhibitors (-) in Rattus sp.: EGTA [Takeshita 1997, Peitsch 1993]; G-actin [Takeshita 1997, Kreuder 1984, Nagae 1982]; EDTA (complete inhibition at 10 mM) [Takeshita 1995]; EGTA (complete inhibition at 10 mM) [Takeshita 1995]; G-actin (inhibition with actin-gelsolin segment I complex) [Peitsch 1993]; Zn2+ (inhibition at millimolar concentrations) [Peitsch 1993]; 2-Nitro-5-thiocyanobenzoic acid (inhibition at identical rates) [Kreuder 1984]; EDTA [Kreuder 1984, Nagae 1982]; 2-mercaptoethanol (inhibition, but reversal by addition of 3 mM CaCl2) [Nagae 1982]; Cu2+ (complete inhibition) [Nagae 1982]; iodoacetate (complete inhibition) [Nagae 1982]; NaCl [Nagae 1982]; Zn2+ (complete inhibition) [Nagae 1982]; G-actin (66% inhibition in an 1:1 molar ratio of DNase I-actin complex) [Rohr 1978]
KM in Rattus sp.: for Double-stranded DNA (25 microgram/ml) [Kreuder 1984]; for Double-stranded DNA (values in microgram DNA/ml) [Kreuder 1984]
Specific activity in Rattus sp.: units defined as absorbance at 260 nm/ml assay solution [Takeshita 1995, Kreuder 1984]; 5100 units/mg protein [Takeshita 1995]; 222 units/mg protein [Kreuder 1984]; 14.2 µmol/min/mg [Nagae 1982]; 400 units/mg protein [Rohr 1978]
Localisation in Rattus sp.: extracellular (secreted into urine) [Takeshita 1997, Takeshita 1995]; cytoplasm [Peitsch 1993]; nucleus [Peitsch 1993]; nucleosome [Hibino 1985]; extracellular [Nagae 1982]; extracellular (secreted into pancreatic juice) [Rohr 1978]
Source tissue in Rattus sp.: parotid gland [Takeshita 1997, Kreuder 1984]; urine [Takeshita 1997, Takeshita 1995]; lymph node [Peitsch 1993]; thymocyte [Peitsch 1993]; liver [Hibino 1985]; intestinal mucosa [Nagae 1982]; pancreatic juice [Rohr 1978]
Post-translational modification in Rattus sp.: glycoprotein (contains fucose, mannose, galactose, glucosamine, sialic acid) [Takeshita 1995]; glycoprotein [Kreuder 1984]
Subunits in Rattus sp.: monomer (1 * 32000, SDS-PAGE, gel filtration) [Takeshita 1995]; monomer [Nagae 1982]
Molecular weight in Rattus sp.: 32000 Da (SDS-PAGE, gel filtration) [Takeshita 1995]; 34000 Da (SDS-PAGE) [Peitsch 1993, Kreuder 1984]; 36000 Da (gel filtration) [Hibino 1985]; 32000 Da (SDS-PAGE) [Kreuder 1984]; 32000 Da (gel filtration, sucrose density gradient centrifugation) [Nagae 1982]
pH optimum in Rattus sp.: 6.5 [Takeshita 1995]; 7.8 [Kreuder 1984]; 6.2 (in 25 mM cacodylate hydrochlorid and 3 mM Co2+) [Nagae 1982]; 7.7 (in 25 mM Tris-HCl and 1 mM Mn2+) [Nagae 1982]
pH stability in Rattus sp.: 4 (activity completely lost) [Kreuder 1984]
Thermal stability in Rattus sp.: -30 °C (no loss of activity in crude extract) [Nagae 1982]
Storage in Rattus sp.: -20°C, 20 mM Tris-HCl, pH 7.5, 30% glycerol, 6 months [Nagae 1982]
Organic solvents in Rattus sp.: Ethylene glycol (80% loss of activity during overnight at 0°C) [Nagae 1982]
Cloning in Rattus sp.: expression in COS cells [Peitsch 1993]
Purification in Rattus sp.: to homogeneity by affinity chromatography [Takeshita 1995, Nagae 1982]; high homogeneity by chromatography steps [Kreuder 1984]

Protein in Mus musculus: studied in [Takeshita 1997, Napirei 2005, Napirei 2006, Martínez Valle 2008, Boyano 2008a, Syed 2009]; Dnase1 (P49183) [Eulitz 2007]; Dnase1l3 (O55070) (C57BL/6 mice) [Napirei 2009]
Natural substrates and products in Mus musculus: double-stranded DNA + H2O -> 5'-phosphooligonucleotides + ? [Takeshita 1997]; DNase1 and DNase1/3 may substitute or cooperate with each other during DNA degradation, providing effective clearance after exposure or release from dying cells [Napirei 2009]
Substrates and products in Mus musculus: double-stranded DNA + H2O -> 5'-phosphooligonucleotides + ? (low activity on plasmid DNA, high activity on nuclear DNA) [Napirei 2005]; double-stranded DNA + H2O -> 5'-phosphooligonucleotides + ? (DNase I is involved in chromatin disposal in necrotic tissue) [Napirei 2006]; double-stranded DNA + H2O -> 5'-phosphooligonucleotides + ? (DNase Y is involved in chromatin disposal in necrotic tissue) [Napirei 2006]; chromatin + H2O -> ? (recombinant DNase1 degrades chromatin effectively only in cooperation with serine proteases, such as plasmin or thrombin, which remove DNA-bound proteins. Recombinant DNase1/3 degrades chromatin without proteolytic help) [Napirei 2009]; postnatal spermatogonia show higher sensitivity to DNase-I digestion than isolated Sertoli cells or MSC-1 Sertoli cell line [Boyano 2008a]; H2AL2 nucleosome core particle + H2O -> ? (DNase I and hydroxyl radical footprinting as well as micrococcal and exonuclease III digestion show alterations in the structure of the histone variant H2AL2 nucleosome all over the nucleosomal DNA length) [Syed 2009]
Metals and ions in Mus musculus: Ca2+ (required) [Napirei 2005]; Mg2+ (either Mg2+ or Mn2+ is required in addition to Ca2+) [Napirei 2005]; Mn2+ (either Mg2+ or Mn2+ is required in addition to Ca2+) [Napirei 2005]; Mg2+ [Napirei 2009]; Mn2+ (activity of recombinant DNase1 in the presence of Mn2+ is increased only slightly, whereas recombinant DNase1/3 displays strongly enhanced nucleolysis) [Napirei 2009]
Activators (+) in Mus musculus: Aprotinin (activates DNase1/3-like activity) [Napirei 2009]; heparin (activates DNase1) [Napirei 2009]
Inhibitors (-) in Mus musculus: EGTA [Takeshita 1997, Napirei 2005]; G-actin [Takeshita 1997]; EDTA [Napirei 2005]; heparin [Napirei 2005]; Zn2+ [Napirei 2005]; actin (inhibition of enzyme by actin may serve as a self-protection mechanism against premature DNA degradtion during cell damage) [Eulitz 2007]; Aprotinin (inhibits DNase1 as a result of plasmin inhibition) [Napirei 2009]; heparin (directly inhibits recombinant DNase1/3) [Napirei 2009]; DNase1/3-like nuclease is inhibited by proteolysis of DNA-bound structural proteins but not by thrombin. When serum frozen at -20°C to thawing to room temperature and subsequently stored at 4°C, it looses its DNase1/3-like activity within 2 weeks [Napirei 2009]; NaCl (increasing concentrations of NaCl (approximately half activity in the presence of 50 mM NaCl) have a greater inhibitory influence on rmDNase1/3 than on rmDNase1 (approximately half activity in the presence of 150 mM NaCl)) [Napirei 2009]; plasmin (directly inhibits recombinant DNase1/3, but does not inactivate recombinant DNase1) [Napirei 2009]; Tris (increasing concentrations of Tris (approximately half activity in the presence of 80 mM Tris) have a greater inhibitory influence on rmDNase1/3 than on rmDNase1 (no inhibitory influence of Tris)) [Napirei 2009]
Localisation in Mus musculus: extracellular (secreted into urine) [Takeshita 1997]; endoplasmic reticulum [Napirei 2005]
Source tissue in Mus musculus: kidney [Takeshita 1997, Eulitz 2007]; parotid gland (highest activity) [Takeshita 1997]; urine (highest activity) [Takeshita 1997]; serum (lupus-prone NZB/NZW mice have significantly lower serum concentrations of DNase 1 than normal mice, and this reduction is not related to the presence of actin) [Martínez Valle 2008]; urine (lupus-prone NZB/NZW mice have significantly lower urine concentrations of DNase 1 than normal mice, and this reduction is not related to the presence of actin) [Martínez Valle 2008]; kidney (high DNase1 content) [Napirei 2009]; serum (contains two nucleases, DNase1 and DNase1/3. DNase1/3 is not N-glycosylated, whereas DNase1 is di-N-glycosylated) [Napirei 2009]; spleen (high DNase1/3 content) [Napirei 2009]; EG-1 cell [Boyano 2008a]; sperm [Boyano 2008a]; spermatogonium [Boyano 2008a]
Variants in Mus musculus: A144Y (mutant with extremely reduced actin binding capacity. Induction of apoptosis or necrosis by staurosporine or oxidative stress results in faster chromatin fragmentation in mutant cells. Inclusion of actin under these conditions inhibits chromatin degradation in wild-type, but not in mutant) [Eulitz 2007]; young DNase+/- and DNase-/- mice are healthy, but at the age of 6-8 months several animals show symptoms of disease and die. DNase+/- and DNase-/- animals reveal the presence of ANAs and signs of glomerulonephritis, suggesting a correlation between the activity of DNase1 and a systemic lupus erythematosus-like disease. The prevalence of ANAs and glomerulonephritis is higher in female mice than in males and higher in DNase-/- animals than in DNase+/- mice. Female DNase 1-deficient mice contain antibodies against dsDNA [Martínez Valle 2008]; DNase1 knockout mice, contain residual nuclease activity. Addition of aprotinin or plasminogen activator inhibitor 1 to the sera of DNase1 KO mice completes chromatolysis to mononucleosomes and even to oligonucleotides [Napirei 2009]
Subunits in Mus musculus: interaction of enzyme with actin and inhibition by actin. Inhibition may serve as a self-protection mechanism against premature DNA degradtion during cell damage [Eulitz 2007]
Molecular weight in Mus musculus: 29800 Da (calculated molecular mass of DNase1) [Napirei 2009]; 33100 Da (calculated molecular mass of DNase1/3) [Napirei 2009]; 34000 Da (DNase1/3, by DPZ) [Napirei 2009]; 37000 Da (DNase1, by DPZ) [Napirei 2009]
pH range in Mus musculus: 4.5-8.5 (pH optimum of recombinant DNase1 is 6.5-7.5 in the presence of Mg2+, and 7.5-8.5 in the presence of Mn2+. PH optimum of recombinant DNase1/3 in the presence of Mg2+ shifts from pH 4.5-5.5 to pH 5.5-6.5 by Mn2+) [Napirei 2009]
pI in Mus musculus: 4.9 (DNase1) [Napirei 2009]; 8.7 (DNase1/3) [Napirei 2009]
Cloning in Mus musculus: deducing amino acid composition from cDNA [Takeshita 1997]; expression in NIH-3T3 fibroblasts [Napirei 2005]; expression in MCF-7 cell [Eulitz 2007]; NIH-3T3 cells with expression vectors for murine DNase1 and DNase1/3 cDNA [Napirei 2009]
Purification in Mus musculus: to homogeneity by 2step chromatography [Takeshita 1997]; DNase1/3-like nuclease, by affinity chromatography [Napirei 2009]
Application in Mus musculus: medicine (DNase 1 activity is important to prevent immune stimulation and therefore its reduction or loss may result in a high risk to produce ANAs thus contributing to a potential prerequisite to develop a systemic lupus erythematosus-like disease. Survival of DNase 1-treated mice is longer that non-treated mice) [Martínez Valle 2008]; molecular biology (DNase-I hypersensitive sites may constitute a molecular marker to identify alleles and subsequently acquire the appropriate methylation imprint. This molecular identifier may be present or absent for a specific gene according to the sex of the gamete) [Boyano 2008a]
Names used in Mus musculus: deoxyribonuclease 1-like 3 [Napirei 2005, Napirei 2006]; deoxyribonuclease I [Napirei 2006]; DNase I [Napirei 2006, Syed 2009]; Dnase Y [Napirei 2006]; DNASE1L3 [Napirei 2006]; DNase 1 [Martínez Valle 2008]; Dnase1 [Napirei 2009]; DNase1-like 3 [Napirei 2009]; DNase1/3 [Napirei 2009]; DNase-I [Boyano 2008a]

Protein in Rattus norvegicus: Dnase1 (P21704) (Sprague-Dawley rats) [Yasuda 2001]; studied in [Tsutsumi 2002, Fujihara 2006a, Ye 2007, Chen 2008a, Zhu 2014]; Dnase1 (P21704) [Napirei 2005, Kolarevic 2019]
Natural substrates and products in Rattus norvegicus: double-stranded DNA + H2O -> 5'-phosphooligonucleotides + ? [Fujihara 2006a]
Substrates and products in Rattus norvegicus: DNA + H2O -> 5'-phosphodinucleotide + 5'-phosphooligonucleotide [Yasuda 2001]; dsDNA + H2O -> 5'-phosphodinucleotide + 5'-phosphooligonucleotide (predominant single-strand nicking in presence of Mg2+ and Ca2+) [Tsutsumi 2002]; double-stranded DNA + H2O -> 5'-phosphooligonucleotides + ? (high activity on plasmid DNA, weak activity on nuclear DNA) [Napirei 2005]
Metals and ions in Rattus norvegicus: Ca2+ [Tsutsumi 2002]; Mg2+ [Tsutsumi 2002]; Ca2+ (required) [Napirei 2005, Fujihara 2006a]; Mg2+ (either Mg2+ or Mn2+ is required in addition to Ca2+) [Napirei 2005]; Mn2+ (either Mg2+ or Mn2+ is required in addition to Ca2+) [Napirei 2005]; Co2+ (5 mM Mg2+, Mn2+ or Co2+ together with Ca2+ required) [Fujihara 2006a]; Mg2+ (5 mM Mg2+, Mn2+ or Co2+ together with Ca2+ required) [Fujihara 2006a]; Mn2+ (5 mM Mg2+, Mn2+ or Co2+ together with Ca2+ required) [Fujihara 2006a]
Inhibitors (-) in Rattus norvegicus: EGTA (complete inhibition of the enzyme from serum at 5 mM) [Yasuda 2001]; Somatostatin (2 enzyme forms: a somatostatin-sensitive and a somatostatin-resistant, controls the enzyme level in the lower gut, in vivo transient down-regulation of gene expression of the sensitive enzyme form) [Yasuda 2001]; EDTA [Napirei 2005]; EGTA [Napirei 2005]; G-actin [Napirei 2005]; Zn2+ [Napirei 2005]; EDTA (complete ihibition at 1 mM; complete inhibition at 1 mM) [Fujihara 2006a]; EGTA (complete ihibition at 1 mM; complete inhibition at 1 mM) [Fujihara 2006a]; 2-nitro-5-thiosulfobenzoic acid (is a novel inhibitor specific for DNase I) [Chen 2008a]; Crystal violet [Kolarevic 2019]
Specific activity in Rattus norvegicus: RT-PCR-based immunohistochemic detection and quantification [Tsutsumi 2002]
Expression in Rattus norvegicus: up-regulated (high glucose induces both DNase I and caspase-3) [Zhu 2014]
Localisation in Rattus norvegicus: extracellular (serum) [Yasuda 2001]; cytoplasm [Tsutsumi 2002]; extracellular [Tsutsumi 2002]; secretory granule (exocrine) [Tsutsumi 2002]; endoplasmic reticulum [Napirei 2005]
Source tissue in Rattus norvegicus: hindgut (somatostatin-sensitive enzyme form) [Yasuda 2001]; ileum (somatostatin-sensitive enzyme form) [Yasuda 2001]; kidney (somatostatin-resistant enzyme form) [Yasuda 2001]; liver (somatostatin-resistant enzyme form) [Yasuda 2001]; parotid gland (somatostatin-resistant enzyme form) [Yasuda 2001]; pituitary gland (somatostatin-sensitive enzyme form) [Yasuda 2001]; serum (somatostatin-sensitive enzyme form) [Yasuda 2001]; small intestine (somatostatin-sensitive enzyme form) [Yasuda 2001]; stomach (somatostatin-sensitive enzyme form) [Yasuda 2001]; chief cell (enzyme secretion) [Tsutsumi 2002]; gland (pars glandularis) [Tsutsumi 2002]; secretion of enzyme is controlled by the chief cells in the stomach [Tsutsumi 2002]; stomach [Tsutsumi 2002]; tela submucosa [Tsutsumi 2002]; parotid gland [Fujihara 2006a, Chen 2008a]; submandibular gland [Fujihara 2006a]; brain (of embryo) [Ye 2007]; embryo (embryonic brain) [Ye 2007]; pancreas [Zhu 2014]; serum [Zhu 2014]
Post-translational modification in Rattus norvegicus: glycoprotein [Fujihara 2006a]
Subunits in Rattus norvegicus: monomer (1 * 32000, SDS-PAGE, gel filtration) [Fujihara 2006a]
Molecular weight in Rattus norvegicus: 32000 Da (SDS-PAGE) [Fujihara 2006a]
pH optimum in Rattus norvegicus: 7 [Fujihara 2006a]
Cloning in Rattus norvegicus: quantification of gene transcript in somatostatin treated animals [Yasuda 2001]; expression in NIH-3T3 fibroblasts [Napirei 2005]
Purification in Rattus norvegicus: one-step purification by lectin affinity chromatography using a combined concanavalin A and wheat germ agglutinin column [Fujihara 2006a]
Application in Rattus norvegicus: analysis (use of DNase I pre-treatment significantly increases the reliability and sensitivity of immunodetection of CIP/KIP cyclin-dependent kinase inhibitors. Applications in developmental neurobiology and cancer diagnosis) [Ye 2007]; medicine (use of DNase I pre-treatment significantly increases the reliability and sensitivity of immunodetection of CIP/KIP cyclin-dependent kinase inhibitors. Applications in developmental neurobiology and cancer diagnosis) [Ye 2007]; medicine (rats with diabetes induced by streptozotocin injection and high fat diet show a significant elevation of DNase I activity in serum, and increase in DNase I expression is observed in the pancreas of diabetic rats. High glucose induces both DNase I and caspase-3 expression and at the same time increases apoptosis rate of INS-1 cells) [Zhu 2014]
Names used in Rattus norvegicus: DNase I [Yasuda 2001, Tsutsumi 2002, Fujihara 2006a, Chen 2008a]; deoxyribonuclease 1 [Napirei 2005]; Dnase1 [Napirei 2005]; deoxyribonuclease I [Fujihara 2006a]

Protein in Sus scrofa: studied in [Paudel 1986, Fujihara 2006a]; DNASE1 (P11936) [Mori 2001, Fujihara 2006b, Zannoni 2006]
Natural substrates and products in Sus scrofa: double-stranded DNA + H2O -> 5'-phosphooligonucleotides + ? [Paudel 1986, Fujihara 2006a]; exogenous DNA transferred to the oocyte by spermatozoa during sperm mediated gene transfer in vitro fertilisation protocol is protected from DNase I degradation and persists in the ooplasm till 6 h [Zannoni 2006]
Substrates and products in Sus scrofa: DNA + H2O -> 5'-phosphooligonucleotides + ? [Paudel 1986]; dsDNA + H2O -> 5'-phosphodinucleotide + 5'-phosphooligonucleotide [Mori 2001]; double-stranded DNA + H2O -> ? [Fujihara 2006b]
Metals and ions in Sus scrofa: Ca2+ (stimulation) [Paudel 1986]; Mn2+ (most active) [Paudel 1986]; Ca2+ (required) [Fujihara 2006a]; Co2+ (5 mM Mg2+, Mn2+ or Co2+ together with Ca2+ required) [Fujihara 2006a]; Mg2+ (5 mM Mg2+, Mn2+ or Co2+ together with Ca2+ required) [Fujihara 2006a]; Mn2+ (5 mM Mg2+, Mn2+ or Co2+ together with Ca2+ required) [Fujihara 2006a]; Ca2+ (or Mg2+, required) [Zannoni 2006]; Mg2+ (or Ca2+, required) [Zannoni 2006]
Inhibitors (-) in Sus scrofa: EDTA (slight inhibition) [Mori 2001]; EGTA [Mori 2001]; no inhibition by G-actin, due to exchange of Y65 to H65 and A114 to S114 compared to the other G-actin-sensitive mammalian enzymes [Mori 2001]; EDTA (complete inhibition at 1 mM) [Fujihara 2006a]; EGTA (complete inhibition at 1 mM) [Fujihara 2006a]; Zn2+ [Zannoni 2006]
Specific activity in Sus scrofa: purified enzyme [Mori 2001]
Source tissue in Sus scrofa: pancreas [Paudel 1986, Mori 2001, Fujihara 2006a]; kidney (low activity) [Mori 2001]; liver (low activity) [Mori 2001]; no activity in spleen, heart, lung, stomach, large intestine, cerebrum, cerebellum, submaxillary gland, and thymus [Mori 2001]; parotid gland (low activity) [Mori 2001]; small intestine (low activity) [Mori 2001]; cell culture [Fujihara 2006b]; oocyte (MII oocyte) [Zannoni 2006]
Post-translational modification in Sus scrofa: glycoprotein (2 carbohydrate side-chains attached at Asn18 and Asn106) [Paudel 1986]; glycoprotein [Fujihara 2006a]
Variants in Sus scrofa: N110S (site-directed mutagenesis, exchange mutant has the same sequence as the rat and bovine enzymes and becomes insensitive to low pH like the rat and bovine enzymes) [Mori 2001]; T178S (site-directed mutagenesis, similar to the wild-type enzyme in pH-sensitivity) [Mori 2001]; S114A (inhibition by gamma-actin) [Fujihara 2006b]; S114F (no inhibition by gamma-actin) [Fujihara 2006b]
Subunits in Sus scrofa: monomer (1 * 34000, SDS-PAGE) [Paudel 1986]; monomer (1 * 34500, SDS-PAGE, gel filtration) [Fujihara 2006a]; x * 33000, SDS-PAGE [Zannoni 2006]
Molecular weight in Sus scrofa: 34000 Da (SDS-PAGE) [Paudel 1986]; 34500 Da (1 * 34500, SDS-PAGE, gel filtration) [Fujihara 2006a]; 345000 Da (SDS-PAGE) [Fujihara 2006a]; 33000 Da (x * 33000, SDS-PAGE) [Zannoni 2006]
pH optimum in Sus scrofa: 7 [Paudel 1986, Fujihara 2006a]
pH range in Sus scrofa: sensitive to low pH, Asn110 is responsible [Mori 2001]
Temperature optimum in Sus scrofa: 37 °C (assay at) [Mori 2001]
Cloning in Sus scrofa: DNA sequence determination and analysis [Mori 2001]; expression in COS-7 cells [Fujihara 2006b]
Purification in Sus scrofa: to homogeneity by chromatography steps [Paudel 1986]; 26500fold from pancreas, to homogeneity [Mori 2001]; one-step purification by lectin affinity chromatography using a combined concanavalin A and wheat germ agglutinin column [Fujihara 2006a]
Names used in Sus scrofa: DNase I [Mori 2001, Fujihara 2006a, Fujihara 2006b]; deoxyribonuclease I [Fujihara 2006a, Fujihara 2006b]

Protein in Basidiobolus haptosporus: multifunctional enzyme [Desai 2000]
Reaction and mechanism in Basidiobolus haptosporus: endonucleolytic cleavage to 5'-phosphodinucleotide and 5'-phosphooligonucleotide end-products (preference for single-stranded DNA and 3'AMP, guanylic acid preferential endo-exonuclease, mode of action, overview) [Desai 2000]
Substrates and products in Basidiobolus haptosporus: 3'AMP + H2O -> adenosine + phosphate (phosphomonoesterase activity) [Desai 2000]; dsDNA + H2O -> ? (very low activity) [Desai 2000]; substrate specificity, 5'-AMP, bis(4-nitrophenyl)phosphate, and 4-nitrophenyl phosphate are no substrates, preferential liberation of 5'-deoxy-GMP, no cleavage of C-linkages, (dC)10 is no substrate, no liberation of 5'-deoxy-CMP [Desai 2000]; phage M13 DNA + H2O -> ? (endolytically cleavage generating single base nicks) [Desai 2000]; RNA + H2O -> ? (low activity) [Desai 2000]; ssDNA + H2O -> ? [Desai 2000]; supercoiled pUC18 DNA + H2O -> ? (endolytically cleavage generating single base nicks) [Desai 2000]
Metals and ions in Basidiobolus haptosporus: KCl (stimulating between 25 and 50 mM, inhibitory above 50 mM) [Desai 2000]; metalloprotein, enzyme has no obligate requirement for metal ions to be active, nor is its activity stimulated by addition of metal ions [Desai 2000]; NaCl (stimulating between 25 and 50 mM, inhibitory above 50 mM) [Desai 2000]
Inhibitors (-) in Basidiobolus haptosporus: 2-mercaptoethanol (70% inhibition at 1 mM) [Desai 2000]; 3'-AMP [Desai 2000]; 5'-deoxy-GMP (competitive, product inhibition) [Desai 2000]; 5'-GDP [Desai 2000]; 5'-GMP [Desai 2000]; 5'-GTP [Desai 2000]; Ag2+ [Desai 2000]; Al3+ [Desai 2000]; diphosphate [Desai 2000]; DTT (80% inhibition at 1 mM) [Desai 2000]; Fe3+ [Desai 2000]; guanidinium hydrochloride (over 80% inhibition at 0.5 M) [Desai 2000]; Hg2+ [Desai 2000]; KCl (stimulating between 25 and 50 mM, inhibitory above 50 mM) [Desai 2000]; the phosphate residue is responsible for the inhibitory effect of guanosine 5'-nucleotides [Desai 2000]; NaCl (stimulating between 25 and 50 mM, inhibitory above 50 mM) [Desai 2000]; phosphate [Desai 2000]; SDS (over 80% inhibition at 0.04% w/v) [Desai 2000]; Urea (20% inhibition at 4 M) [Desai 2000]; Zn2+ [Desai 2000]
Ki in Basidiobolus haptosporus: 0.0028 mM for 5'-GTP (pH 8.5, 37°C) [Desai 2000]; 0.0058 mM for 5'-GDP (pH 8.5, 37°C) [Desai 2000]; 0.0283 mM for 5'-GMP (pH 8.5, 37°C) [Desai 2000]; 0.04 mM for 5'-deoxy-GMP (pH 8.5, 37°C) [Desai 2000]
Specific activity in Basidiobolus haptosporus: 14540 µmol/min/mg (purified enzyme, substrate RNA) [Desai 2000]; 597200 µmol/min/mg (purified enzyme, substrate ssDNA) [Desai 2000]
Localisation in Basidiobolus haptosporus: extracellular [Desai 2000]
Post-translational modification in Basidiobolus haptosporus: glycoprotein (15% carbohydrate content) [Desai 2000]
Subunits in Basidiobolus haptosporus: monomer (1 * 30000, deglycosylated enzyme, SDS-PAGE, 42000-47000, glycosylated enzyme, SDS-PAGE) [Desai 2000]
Molecular weight in Basidiobolus haptosporus: 30000 Da (1 * 30000, deglycosylated enzyme, SDS-PAGE, 42000-47000, glycosylated enzyme, SDS-PAGE) [Desai 2000]; 41000 Da (gel filtration) [Desai 2000]
pH optimum in Basidiobolus haptosporus: 8.5 [Desai 2000]
Temperature optimum in Basidiobolus haptosporus: 60 °C [Desai 2000]
pI in Basidiobolus haptosporus: 6.8 (isoelectric focusing) [Desai 2000]
Thermal stability in Basidiobolus haptosporus: 60 °C (15 min, stable) [Desai 2000]
Organic solvents in Basidiobolus haptosporus: dimethyl formamide (20% decrease in activity at 40% v/v) [Desai 2000]; dimethyl sulfoxide (20% decrease in activity at 15% v/v) [Desai 2000]; formamide (stable to at 50% v/v) [Desai 2000]
Purification in Basidiobolus haptosporus: 6057fold to homogeneity [Desai 2000]
Names used in Basidiobolus haptosporus: see also EC 3.1.30.1 [Desai 2000]; nuclease Bh1 [Desai 2000]

References:
[Takeshita 1997] Takeshita, H.; Yasuda, T.; Nakajima, T.; Hosomi, O.; Nakashima, Y.; Kishi, K. Mouse deoxyribonuclease I (DNase I): biochemical and immunological characterization, cDNA structure and tissue distribution (1997), Biochem. Mol. Biol. Int., 42, 65-75.
[Takeshita 1995] Takeshita, H.; Yasuda, T.; Nadano, D.; Iida, R.; Kishi, K. Deoxyribonuclease I from rat urine: affinity purification, characterization, and immunochemical studies (1995), J. Biochem., 118, 932-938.
[Peitsch 1993] Peitsch, M.C.; Polzar, B.; Stephan, H.; Crompton, T.; MacDonald, H.R.; Mannherz, H.G.; Tschopp, J. Characterization of the endogenous deoxyribonuclease involved in nuclear DNA degradation during apoptosis (programmed cell death) (1993), EMBO J., 12, 371-377.
[Paudel 1986] Paudel, H.K.; Liao, T.H. Purification, characterization, and the complete amino acid sequence of porcine pancreatic deoxyribonuclease (1986), J. Biol. Chem., 261, 16006-16011.
[Hibino 1985] Hibino, Y.; Sugano, N. The association of a magnesium-dependent endonuclease activity with a nucleosome fraction from rat-liver nuclei (1985), J. Biochem., 98, 1583-1590.
[Kreuder 1984] Kreuder, V.; Dieckhoff, J.; Sittig, M.; Mannherz, H.G. Isolation, characterization and crystallization of deoxyribonuclease I from bovine and rat parotid gland and its characterization with rabbit skeletal muscle actin (1984), Eur. J. Biochem., 139, 389-400.
[Nagae 1982] Nagae, S.; Nakayama, J.; Nakano, I.; Anai, M. Purification and properties of a neutral endodeoxyribonuclease from rat small intestinal mucosa (1982), Biochemistry, 21, 1339-1344.
[Rohr 1978] Rohr, G.; Mannherz, H.G. Isolation and characterization of secretory actin-DNase I complex from rat pancreatic juice (1978), Eur. J. Biochem., 89, 151-157.
[Yasuda 2001] Yasuda, T.; Takeshita, H.; Ueki, M.; Iida, R.; Nakajima, T.; Mori, S.; Mogi, K.; Kaneko, Y.; Kishi, K. Tissue-specific in vivo inhibition of DNase I gene expression by somatostatin (2001), Biochem. Biophys. Res. Commun., 283, 287-291.
[Mori 2001] Mori, S.; Yasuda, T.; Takeshita, H.; Nakajima, T.; Nakazato, E.; Mogi, K.; Kaneko, Y.; Kishi, K. Molecular, biochemical and immunological analyses of porcine pancreatic DNase I (2001), Biochim. Biophys. Acta, 1547, 275-287.
[Desai 2000] Desai, N.A.; Shankar, V. Purification and characterization of the single-strand-specific and guanylic-acid-preferential deoxyribonuclease activity of the extracellular nuclease from Basidiobolus haptosporus (2000), Eur. J. Biochem., 267, 5123-5135.
[Tsutsumi 2002] Tsutsumi, S.; Kaneko, Y.; Asao, T.; Kuwano, H.; Kudo, S.; Takeshita, H.; Yasuda, T.; Kishi, K. DNase I is present in the chief cells of human and rat stomachs (2002), Histochem. J., 33, 531-535.
[Napirei 2005] Napirei, M.; Wulf, S.; Eulitz, D.; Mannherz, H.G.; Kloeckl, T. Comparative characterization of rat deoxyribonuclease 1 (Dnase1) and murine deoxyribonuclease 1-like 3 (Dnase1l3) (2005), Biochem. J., 389, 355-364.
[Fujihara 2006a] Fujihara, J.; Hieda, Y.; Xue, Y.; Nakagami, N.; Takayama, K.; Kataoka, K.; Takeshita, H. One-step purification of mammalian deoxyribonucleases I and differences among pancreas, parotid, and pancreas-parotid (mixed) types based on species- and organ-specific N-linked glycosylation (2006), Biochemistry (Moscow), 71 Suppl 1, S65-70.
[Fujihara 2006b] Fujihara, J.; Hieda, Y.; Xue, Y.; Nakagami, N.; Imamura, S.; Takayama, K.; Kataoka, K.; Takeshita, H. Actin-inhibition and folding of vertebrate deoxyribonuclease I are affected by mutations at residues 67 and 114 (2006), Comp. Biochem. Physiol. B, 143, 70-75.
[Napirei 2006] Napirei, M.; Gultekin, A.; Kloeckl, T.; Moroy, T.; Frostegard, J.; Mannherz, H.G. Systemic lupus-erythematosus: deoxyribonuclease 1 in necrotic chromatin disposal (2006), Int. J. Biochem. Cell Biol., 38, 297-306.
[Eulitz 2007] Eulitz, D.; Mannherz, H.G. Inhibition of deoxyribonuclease I by actin is to protect cells from premature cell death (2007), Apoptosis, 12, 1511-1521.
[Ye 2007] Ye, W.; Mairet-Coello, G.; DiCicco-Bloom, E. DNAse I pre-treatment markedly enhances detection of nuclear cyclin-dependent kinase inhibitor p57Kip2 and BrdU double immunostaining in embryonic rat brain (2007), Histochem. Cell Biol., 127, 195-203.
[Zannoni 2006] Zannoni, A.; Spinaci, M.; Bernardini, C.; Bacci, M.L.; Seren, E.; Mattioli, M.; Forni, M. DNase I activity in pig MII oocytes: implications in transgenesis (2006), Reproduction, 131, 461-468.
[Martínez Valle 2008] Martínez Valle, F.; Balada, E.; Ordi-Ros, J.; Vilardell-Tarres, M. DNase 1 and systemic lupus erythematosus (2008), Autoimmun. Rev., 7, 359-363.
[Napirei 2009] Napirei, M.; Ludwig, S.; Mezrhab, J.; Klöckl, T.; Mannherz, H.G. Murine serum nucleases - contrasting effects of plasmin and heparin on the activities of DNase1 and DNase1-like 3 (DNase1/3) (2009), FEBS J., 276, 1059-1073.
[Boyano 2008a] Boyano, M.D.; Andollo, N.; Zalduendo, M.M.; Aréchaga, J. Imprinting of mammalian male gametes is gene specific and does not occur at a single stage of differentiation (2008), Int. J. Dev. Biol., 52, 1105-1111.
[Chen 2008a] Chen, W.J.; Liao, T.H. 2-Nitro-5-thiosulfobenzoic acid as a novel inhibitor specific for deoxyribonuclease I (2008), Protein J., 27, 240-246.
[Syed 2009] Syed, S.H.; Boulard, M.; Shukla, M.S.; Gautier, T.; Travers, A.; Bednar, J.; Faivre-Moskalenko, C.; Dimitrov, S.; Angelov, D. The incorporation of the novel histone variant H2AL2 confers unusual structural and functional properties of the nucleosome (2009), Nucleic Acids Res., 37, 4684-4695.
[Zhu 2014] Zhu, B.; Gong, Y.; Chen, P.; Zhang, H.; Zhao, T.; Li, P. Increased DNase I activity in diabetes might be associated with injury of pancreas (2014), Mol. Cell. Biochem., 393, 23-32.
[Kolarevic 2019] Kolarevic, A.; Ilic, B.; Kocic, G.; Dzambaski, Z.; Smelcerovic, A.; Bondzic, B. Synthesis and DNase I inhibitory properties of some 4-thiazolidinone derivatives (2019), J. Cell. Biochem., 120, 264-274.